KLHL41 (Homo sapiens): relations recorded in Comparative Toxicogenomics Database
Pathway Commons computed the links between genes from records about chemicals. Many just mean that two genes share a chemical or a treatment in the cited papers.

KLHL41 has its expression controlled by NOG [PMID 27188386].
KLHL41 is affected by 2-palmitoylglycerol [PMID 37199045]; Cuprizon [PMID 34122009]; benzatropine [PMID 34122009]; benzo[a]pyrene [PMID 27901495]; cytarabine [PMID 21198554]; dimethyl sulfoxide [PMID 24834073]; dorsomorphin [PMID 27188386]; doxorubicin [PMID 29803840]; leflunomide [PMID 28988120]; methylmercury chloride [PMID 23179753, 28001369]; sunitinib [PMID 31533062]; thimerosal [PMID 27188386]; trichostatin A [PMID 24935251]; triclosan [PMID 30510588]; urethane [PMID 28818685]; valproic acid [PMID 23179753, 24383497, 26272509, 27188386]; vanadyl sulfate [PMID 16330358]; vorinostat [PMID 26272509, 27188386].